decanoyl-AMP (cpd39061) in ModelSEED biochemistry

formula C20H31N5O8P, charge -1; SMILES CCCCCCCCCC(=O)OP(=O)([O-])OC[C@H]1O[C@@H](n2cnc3c(N)ncnc32)[C@H](O)[C@@H]1O; InChIKey ZLACHMRUYPYEFG-AEVYOOLXSA-M

Synonyms: C10-AMP(1-); caprate-AMP(1-)

ChEBI 156261

Formed in:
- ATP + H+ + Decanoate <=> PPi + decanoyl-AMP (rxn55767)
Consumed in:
- ACP + decanoyl-AMP <=> AMP + H+ + Decanoyl-ACP (rxn55768)